MAP1LC3B (microtubule-associated protein 1 light chain 3 beta)
Signalling relations curated in SPIKE. Organism: Homo sapiens.

- Member of: LC3-PE (complex)
- Upstream: PE activates (+) MAP1LC3B by physical interaction [Ichimura 2000, PMID 11100732]
- Upstream: ATG4B activates (+) MAP1LC3B by proteolytic processing [Kirisako 2000, PMID 11038174] [Hemelaar 2003, PMID 14530254] [Tanida 2004, PMID 15187094]
- Upstream: ATG7 activates (+) MAP1LC3B. Atg7 is an E1-like enzyme for LC3 [Ichimura 2000, PMID 11100732] [Sou 2006, PMID 16303767]
- Upstream: Atg5/12 activates (+) MAP1LC3B. ATG5/12 complex functions as E3-like enzyme for LC3-PE conjugation [Hanada 2007, PMID 17986448]
- Upstream: ATG3 activates (+) MAP1LC3B [Yamada 2007, PMID 17227760] [Ichimura 2000, PMID 11100732] [Ohsumi 2001, PMID 11265251] [Tanida 2002, PMID 11825910]
- Upstream: Atg5/12 activates (+) the regulation of ATG3 by ATG7, acting on MAP1LC3B. Atg5/12 complex acts as a E3 promoting the conjugation of LC3 to PE [Hanada 2007, PMID 17986448]
- Upstream: Atg5/12 activates (+) the regulation of MAP1LC3B by PE, acting on MAP1LC3B [Hanada 2007, PMID 17986448]
- Upstream: PRKACA inhibits (-) MAP1LC3B by phosphorylation. PKA isoform unknown [Cherra 2010, PMID 20713600]
- Interacts with: ATG4B (IP) [PMID 16169070, 20562859]; PINK1 [PMID 20153330]; MAP1A [PMID 20562859]; NIPSNAP2 [PMID 20562859]; HADHB [PMID 20562859]; HACD3 [PMID 20562859]; CLINT1 [PMID 20562859]; PDCD6IP [PMID 20562859]; STK4 [PMID 20562859]; STK3 [PMID 20562859]; RASSF5 [PMID 20562859]; SQSTM1 (IP) [PMID 16169070, 20562859]; MAP1LC3A [PMID 20562859]; MAP1B (IP) [PMID 7908909, 16938900]; ATG16L1 [PMID 20562859]; LUC7L2 (IP) [PMID 16169070]; KEAP1 [PMID 20562859]; LLGL1 [PMID 20562859]; HADHA [PMID 20562859]; DOCK1 [PMID 20562859]; CLTA [PMID 20562859]; ATG7 (Y2H) [PMID 17145710, 20562859]; NBR1 [PMID 20562859]; SAFB2 [PMID 20562859]; KBTBD7 (IP) [PMID 16169070]
- Interacts with: CLTC [PMID 20562859]; RAD1 (IP) [PMID 16169070]; PRKC [PMID 20562859]; ATG3 (Y2H) [PMID 17145710, 20562859]; USP11 [PMID 20562859]; CUL3 [PMID 20562859]; NIPSNAP1 [PMID 20562859]; NSMAF [PMID 20562859]